A KEGG ortholog group

The ortholog described above: uncharacterized protein
KEGG ortholog K06870
